MNXR171734: reaction in the MetaNetX namespace

Reaction: N(6),N(6)-dimethyl-L-lysyl(20)-[histone H4] + S-adenosyl-L-methionine = N(6),N(6),N(6)-trimethyl-L-lysyl(20)-[histone H4] + S-adenosyl-L-homocysteine
Not balanced or not checked.

The same reaction in each source database:
- Rhea 61992: N(6),N(6)-dimethyl-L-lysyl(20)-[histone H4] + S-adenosyl-L-methionine = N(6),N(6),N(6)-trimethyl-L-lysyl(20)-[histone H4] + S-adenosyl-L-homocysteine + H(+)
